MNXR202685: reaction in the MetaNetX namespace

Reaction: a 1,3-diacyl-sn-glycerol (MNXM145554) + CoA (MNXM727276) = an acyl-CoA (MNXM729257) + a 1-acyl-sn-glycerol (MNXM733606)
Not balanced or not checked.
Compounds:
- a 1,3-diacyl-sn-glycerol (MNXM145554; chebi:77272), C5H6O5*2, charge 0, SMILES [*]C(=O)OCC(O)COC([*])=O
- CoA (MNXM727276; chebi:57287), C21H32N7O16P3S, charge -4, SMILES CC(C)(COP(=O)([O-])OP(=O)([O-])OC[C@H]1O[C@@H](N2C=NC3=C2N=CN=C3N)[C@H](O)[C@@H]1OP(=O)([O-])[O-])[C@@H](O)C(=O)NCCC(=O)NCCS
- an acyl-CoA (MNXM729257; chebi:58342), C22H31N7O17P3S*, charge -4, SMILES [*]C(=O)SCCNC(=O)CCNC(=O)[C@H](O)C(C)(C)COP(=O)([O-])OP(=O)([O-])OC[C@H]1O[C@@H](N2C=NC3=C2N=CN=C3N)[C@H](O)[C@@H]1OP(=O)([O-])[O-]
- a 1-acyl-sn-glycerol (MNXM733606; chebi:64683), C4H7O4*, charge 0, SMILES [*]C(=O)OC[C@@H](O)CO

The same reaction in each source database:
- Rhea 77559: a 1-acyl-sn-glycerol + an acyl-CoA = a 1,3-diacyl-sn-glycerol + CoA
